Automatic matches of the figure's words to Homo sapiens gene names (unchecked): KDM4C, ZEB1, CDH1, CDH2
Automatic matches of the figure's words to Mus musculus gene names (unchecked): Kdm4c, Zeb1, Cdh1, Cdh2

Caption: circKDM4C derives from the KDM4C gene and consists of the exon 6–8. circKDM4C possesses miR-200bc-3p binding site and could directly sponge miR-200b-3p/miR-200c-3p to indirectly increase ZEB1 expression, which promotes bladder cancer invasion and metastasis eventually.
Paper: circKDM4C enhances bladder cancer invasion and metastasis through miR-200bc-3p/ZEB1 axis. Xueyou Ma, et al. Cell Death Discov. 2021;7:365. PMC8608878, F6
Pathway figure: Schematic presentation of the circKDM4C-regulated pathway in BCa cells
